UGT2B4 (Homo sapiens): relations recorded in Recon X
The pairs below are inferred automatically from reactions and complexes. Any citations are for those, not for the pair itself.

UGT2B4 catalyses a step that follows the step catalysed by CYP26B1 [PMID 8295481, 10823918, 12091498]; EPHX1 [PMID 10933884]; SLC35D1 [PMID 1339448, 2229315, 2627761, 3090812, 3988241, 7263841 and 17 more]; STS [PMID 2765556, 3988241, 7263841, 8333863, 8767510, 11861502].
UGT2B4 controls consumption of 3,3',5-triiodo-L-thyronine [PMID 7263841, 8405382]; 3,3'-diiodo-L-thyronine [PMID 7263841]; 3,5-Diiodothyronine [PMID 3988241, 7263841, 8333863]; 9-cis-retinoate [PMID 8295481]; L-thyroxine [PMID 7263841, 8405382]; N-hydroxy-MeIQx [PMID 10537291]; UDP-alpha-D-glucuronate(3-) [PMID 1339448, 2229315, 2627761, 3090812, 3988241, 7263841 and 16 more]; estriol [PMID 1909626, 8333863, 9295054, 11300766, 15117964]; isotretinoin [PMID 10702251].
UGT2B4 controls production of 10-Hydroxy-octadec-12Z-enoate-9-beta-D-glucuronide [PMID 10933884]; 12-Hydroxy-13-O-D-glucuronoside-octadec-9Z-enoate [PMID 10933884]; 12-O-D-Glucuronoside-13-hydroxyoctadec-9Z-enoate [PMID 10933884]; 4-Oxo-9-cis-retinoyl-beta-glucuronide [PMID 8295481]; 9-Hydroxy-10-O-D-glucuronoside-12Z-octadecenoate [PMID 10933884]; 9-cis-retinoyl-beta-D-glucuronide [PMID 8295481]; UDP(3-) [PMID 1339448, 2229315, 2627761, 3090812, 3988241, 7263841 and 14 more]; estriol 16-O-(beta-D-glucuronide) [PMID 8333863, 9295054, 11300766, 15117964]; rac-4-Hydroxy-4-O-(beta-D-glucuronide)-all-trans-retinyl acetate [PMID 10702251]; rac-5,6-Epoxy-retinoyl-beta-D-glucuronide [PMID 10702251].